4930412M03Rik: innate immunity interactions
Curated in InnateDB. Organism: Mus musculus.

- Stat4 interacts with 4930412M03Rik (transcriptional regulation; 4930412M03Rik dna). chromatin immunoprecipitation array, CD4-positive helper T cell, PMID 19710469